Adam29 (MGI:MGI:2676326)
Organism: Mus musculus
Type: Gene Ontology causal activity model

Annotated activities:
- Adam29 has no recorded molecular function [GO_REF:0000015]
Other statements:
- Adam29 (located in external side of plasma membrane) [PMID 19129510]
- Adam29 (located in sperm head plasma membrane) [PMID 19129510]